Mechanisms
MAGI1 attenuates osteoarthritis by regulating osteoclast fusion in subchondral bone through the RhoA-ROCK1 signaling pathway. Jing Zhang, et al. J Orthop Translat. 2025 May;52(NA). PMC12049846, F7

Schematic model of mechanisms. During OA onset, overactivation of osteoclasts leads to subchondral bone remodeling, increased angiogenesis and sensory innervation invasion. During RANKL-induced osteoclast differentiation, high expression of MAGI1 in osteoclasts suppressed the RhoA/ROCK1 signaling pathway, which subsequently inhibited NF-κB-mediated osteoclastogenesis (Scheme created with BioRender)

Text mining of the figure suggests these Homo sapiens genes: RHOA, MAGI1, ROCK1, ACP5, CTSK, DCSTAMP, NFATC1
